Organism: Homo sapiens

Regulation collected from pathway and interaction resources:
1. EFNA5 (Ephrin-A5) activates [this gene product] [BioGRID, CellCall, CellChatDB, CellPhoneDB, CellTalkDB, DLRP, Fantom5, HINT, HPMR, HPRD, ICELLNET, Ramilowski2015, SIGNOR, STRING, SignaLink3, Wang, connectomeDB2020, iTALK; PMID 22242939, 9245480, 15114347, 9195962, 9330863, 9751130, 19823572, 25993310, 33961781, 24003208, 11114742, 18988627, 21071413, 23331499, 9576626]
2. EFNA1 (Ephrin-A1) activates [this gene product] [CellCall, CellChatDB, CellPhoneDB, CellTalkDB, DLRP, Fantom5, HPMR, HPRD, ICELLNET, Ramilowski2015, SIGNOR, STRING, SignaLink3, Wang, connectomeDB2020, iTALK; PMID 15114347, 8070404, 9330863, 24003208, 11114742, 9576626, 18988627, 21071413, 23331499, 9195962]
3. EFNA4 (Ephrin-A4) activates [this gene product] [CellCall, CellChatDB, CellPhoneDB, CellTalkDB, DLRP, ICELLNET, LRdb, Ramilowski2015, SignaLink3, connectomeDB2020, iTALK; PMID 15114347, 28589441, 24003208, 11114742, 8755474, 23331499, 9195962, 9576626]
4. EFNA3 (Ephrin-A3) activates [this gene product] [CellCall, CellChatDB, CellPhoneDB, CellTalkDB, DLRP, Fantom5, HPMR, ICELLNET, Ramilowski2015, SIGNOR, SignaLink3, Wang, connectomeDB2020, iTALK; PMID 15114347, 9330863, 24003208, 11114742, 23331499, 9195962, 9267020]
5. EFNA2 (Ephrin-A2) acts on [this gene product] [CellCall, CellChatDB, CellPhoneDB, CellTalkDB, DLRP, Fantom5, HPMR, HPRD, ICELLNET, Ramilowski2015, STRING, Wang, connectomeDB2020, iTALK; PMID 15114347, 9330863, 9751130, 24003208, 11114742]
6. [this gene product] ([this gene product]) activates [this gene product] [HPRD, PhosphoSite, SIGNOR, dbPTM, iPTMnet, phosphoELM; PMID 11870224, 17192257, 8622983, 18083107, 18547520]
7. EFNB2 (Ephrin-B2) activates [this gene product] [BioGRID, CellTalkDB, Cellinker, Fantom5, HINT, HPRD, Ramilowski2015, STRING, SignaLink3, connectomeDB2020, iTALK; PMID 8559144, 32589946, 9195962, 23331499]
8. ADAM10 (Disintegrin and metalloproteinase domain-containing protein 10) acts on [this gene product] [CellTalkDB, Fantom5, HPRD, Ramilowski2015, STRING, connectomeDB2020, iTALK; PMID 16239146]
9. EFNB1 (Ephrin-B1) acts on [this gene product] [Cellinker; PMID 32589946]
10. EFNB3 (Ephrin-B3) acts on [this gene product] [Cellinker; PMID 32589946]
11. LCK (Tyrosine-protein kinase Lck) inhibits [this gene product] [NetworKIN, Wang; PMID 17570479]
12. PTPN1 (Tyrosine-protein phosphatase non-receptor type 1) inhibits [this gene product] [DEPOD, SIGNOR; PMID 21135139]
13. Signalling regulators without a cited paper, each inhibits [this gene product]: BLK, FGR, FYN, HCK, LYN, SRC, YES1 [Wang]
14. Signalling regulators without a cited paper, each activates [this gene product]: CSNK2A1 [Wang]
15. FOXP3 (Forkhead box protein P3) regulates transcription of [this gene product] [HTRIdb; PMID 20554955]
16. OLIG2 (Oligodendrocyte transcription factor 2) induces transcription of [this gene product] [Pavlidis2021; PMID 24803655]
17. TLE5 (TLE family member 5) induces transcription of [this gene product] [TRRUST; PMID 20676368]
18. Small molecules without a cited paper, each acts on [this gene product]: 3081361 [CancerDrugsDB]
19. Phosphorylation at Tyr596 by [this gene product] [HPRD, KEA, PhosphoSite, SIGNOR, phosphoELM; PMID 11870224, 8622983]
20. Phosphorylation at Tyr602 by [this gene product] [HPRD, KEA, PhosphoSite, SIGNOR, phosphoELM; PMID 11870224]
21. Dephosphorylation at Tyr779 by PTPN1 [DEPOD, SIGNOR; PMID 21135139]
22. Phosphorylation at Tyr779 by [this gene product] [HPRD, KEA, PhosphoSite, SIGNOR, phosphoELM; PMID 11870224, 17192257]; PTPN1 [SIGNOR; PMID 21135139]

Intercellular roles and location: adhesion, cell adhesion, cell surface, extracellular, intracellular, ligand, plasma membrane, plasma membrane transmembrane, receptor, secreted, transmembrane, transmembrane predicted
NetPath pathways: T Cell Receptor (TCR)
SignaLink pathways: Receptor tyrosine kinase

Target: EPHA3
Identifier: P29320
Protein name: Ephrin type-A receptor 3